Organisms with evidence: Niallia circulans, Streptomyces fradiae, Streptomyces kanamyceticus, Streptoalloteichus tenebrarius
Source: MetaCyc
The source copy stores no step order; order and directions below are inferred from shared metabolites.

Steps:
1. D-glucopyranose 6-phosphate => 2-deoxy-L-scyllo-inosose + phosphate (EC 4.2.3.124)
   enzyme: 2-deoxy-scyllo-inosose synthase [Bacillus circulans], encoded by btrC (Q9S5E2); cofactors: NAD+, Co2+
   enzyme: 2-deoxy-scyllo-inosose synthase [Streptomyces fradiae], encoded by neoC (Q53U19); cofactors: NADH, Co2+
   enzyme: 2-deoxy-scyllo-inosose synthase [Streptomyces kanamyceticus], encoded by kanC (Q6L738); cofactors: NAD+, Co2+
2. L-glutamine + 2-deoxy-L-scyllo-inosose <=> 2-oxoglutaramate + 2-deoxy-scyllo-inosamine (EC 2.6.1.100)
   enzyme: L-glutamine:2-deoxy-scyllo-inosose aminotransferase [Streptomyces kanamyceticus], encoded by kanB (Q6L739)
   enzyme: L-glutamine:2-deoxy-scyllo-inosose aminotransferase [Bacillus circulans], encoded by btrR (Q8G8Y2); cofactors: pyridoxal 5'-phosphate
   enzyme: L-glutamine:2-deoxy-scyllo-inosose aminotransferase [Streptomyces fradiae], encoded by neoB (Q53U20); cofactors: pyridoxal 5'-phosphate
3. 2-deoxy-scyllo-inosamine + NAD(P)+ => 3-amino-2,3-dideoxy-scyllo-inosose + NAD(P)H + H+ (EC 1.1.1.329)
   enzyme: 2-deoxy-scyllo-inosamine dehydrogenase [Streptomyces fradiae], encoded by neoA (Q53U21); cofactors: Zn2+
   enzyme: 2-deoxy-scyllo-inosamine dehydrogenase [Streptomyces kanamyceticus], encoded by kanE (Q6L743)
4. L-glutamine + 3-amino-2,3-dideoxy-scyllo-inosose <=> 2-oxoglutaramate + 2-deoxystreptamine (EC 2.6.1.101)
   enzyme: L-glutamine:5-amino-2,3,4-trihydroxycyclohexanone aminotransferase [Streptomyces kanamyceticus], encoded by kanB (Q6L739)
   enzyme: L-glutamine:5-amino-2,3,4-trihydroxycyclohexanone aminotransferase [Bacillus circulans], encoded by btrR (Q8G8Y2)
   enzyme: L-glutamine:5-amino-2,3,4-trihydroxycyclohexanone aminotransferase [Streptomyces fradiae], encoded by neoB (Q53U20); cofactors: pyridoxal 5'-phosphate
5. UDP-N-acetyl-α-D-glucosamine + 2-deoxystreptamine => H+ + 2'-N-acetylparomamine + UDP (EC 2.4.1.283)
   enzyme: 2-deoxystreptamine N-acetyl-D-glucosaminyltransferase [Streptomyces fradiae], encoded by neoD (Q53U18)
   enzyme: 2-deoxystreptamine N-acetyl-D-glucosaminyltransferase [Bacillus circulans], encoded by btrM (Q4H4F8)
   enzyme: 2-deoxystreptamine N-acetyl-D-glucosaminyltransferase [Streptomyces kanamyceticus], encoded by kanF (Q65CC1)
6. 2'-N-acetylparomamine + H2O => paromamine + acetate (EC 3.5.1.112)
   enzyme: 2'-N-acetylparomamine deacetylase [Streptomyces kanamyceticus], encoded by kanN (Q6L734)
   enzyme: 2'-N-acetylparomamine deacetylase [Bacillus circulans], encoded by btrD (Q4H4F3)
   enzyme: 2'-N-acetylparomamine deacetylase [Streptomyces fradiae], encoded by neoL (Q53U10)
7. paromamine + oxygen => 6'-dehydroparomamine + hydrogen peroxide (EC 1.1.3.43)
   enzyme: paromamine 6'-oxidase [Bacillus circulans], encoded by btrQ (Q5K129)
   enzyme: paromamine 6'-oxidase [Streptoalloteichus tenebrarius], encoded by tacB (Q70IY0)
   enzyme: paromamine 6'-oxidase [Streptomyces fradiae], encoded by neoG (Q53U15); cofactors: FAD
   enzyme: paromamine 6'-oxidase [Streptomyces kanamyceticus], encoded by kanI (Q2MFV9)
8. 6'-dehydroparomamine + L-glutamate <=> neamine + 2-oxoglutarate (EC 2.6.1.93)
   enzyme: glutamate--6'-dehydroparomanine aminotransferase [Streptomyces kanamyceticus], encoded by kacL (Q6L741); cofactors: pyridoxal 5'-phosphate
   enzyme: glutamate--6'-dehydroparomanine aminotransferase [Streptomyces fradiae], encoded by neoN (Q53U08); cofactors: pyridoxal 5'-phosphate
   enzyme: glutamate--6'-dehydroparomanine aminotransferase [Bacillus circulans], encoded by btrB (Q4H4F5)
9. neamine + UDP-α-D-kanosamine => kanamycin B + UDP + H+ (EC 2.4.1.301)
   enzyme: neamine kanosaminyltransferase [Streptomyces kanamyceticus], encoded by kanM2 (Q65CC7)
10. kanamycin B + 2-oxoglutarate + oxygen => 2'-dehydrokanamycin A + succinate + ammonium + CO2 (EC 1.14.11.37)
   enzyme: kanamycin B dioxygenase [Streptomyces kanamyceticus], encoded by kanJ (Q6L732); cofactors: Fe2+
11. 2'-dehydrokanamycin A + NADPH + H+ => kanamycin A + NADP+ (EC 1.1.1.355)
   enzyme: 2'-oxokanamycin reductase [Streptomyces kanamyceticus], encoded by kanK (Q2MFU6)
12. UDP-α-D-glucose + neamine => 3''-deamino-3''-hydroxykanamycin B + UDP + H+ (EC 2.4.1.301)
   enzyme: neamine glucosyltransferase [Streptomyces kanamyceticus], encoded by kanM2 (Q65CC7)
   follows step 8
13. UDP-α-D-glucose + 2-deoxystreptamine => 2'-deamino-2'-hydroxyparomamine + UDP + H+ (EC 2.4.1.284)
   enzyme: 2-deoxystreptamine glucosyltransferase [Streptomyces kanamyceticus], encoded by kanF (Q65CC1)
   follows step 4
14. 2'-deamino-2'-hydroxyparomamine + oxygen => 2'-deamino-2'-hydroxy-6'-dehydroparomamine + hydrogen peroxide (EC 1.1.3.-)
   enzyme: 2'-deamino-2'-hydroxyparomamine 6'-oxidase [Streptomyces kanamyceticus], encoded by kanI (Q2MFV9)
15. 2'-deamino-2'-hydroxy-6'-dehydroparomamine + L-glutamate <=> 2'-deamino-2'-hydroxyneamine + 2-oxoglutarate (EC 2.6.1.94)
   enzyme: glutamate--2'-deamino-2'-hydroxy-6'-dehydroparomamine aminotransferase [Streptomyces kanamyceticus], encoded by kacL (Q6L741); cofactors: pyridoxal 5'-phosphate
16. 2'-deamino-2'-hydroxyneamine + UDP-α-D-kanosamine => kanamycin A + UDP + H+ (EC 2.4.1.301)
   enzyme: 2'-deamino-2'-hydroxyneamine kanosaminyltransferase [Streptomyces kanamyceticus], encoded by kanM2 (Q65CC7)
17. UDP-α-D-glucose + 2'-deamino-2'-hydroxyneamine => kanamycin D + UDP + H+ (EC 2.4.1.301)
   enzyme: 2'-deamino-2'-hydroxyneamine glucosyltransferase [Streptomyces kanamyceticus], encoded by kanM2 (Q65CC7)
   follows step 15
18. paromamine + UDP-α-D-kanosamine => kanamycin C + UDP + H+ (EC 2.4.1.301)
   enzyme: paromamine kanosaminyltransferase [Streptomyces kanamyceticus], encoded by kanM2 (Q65CC7)
   follows step 6
19. 2'-deamino-2'-hydroxyparomamine + UDP-α-D-kanosamine => kanamycin X + UDP + H+ (EC 2.4.1.301)
   enzyme: 2'-deamino-2'-hydroxyparomamine kanosaminyltransferase [Streptomyces kanamyceticus], encoded by kanM2 (Q65CC7)
   follows step 13

Genes (24): btrC, neoC, kanC, kanB, btrR, neoB, neoA, kanE, neoD, btrM, kanF, kanN, btrD, neoL, btrQ, tacB, neoG, kanI, kacL, neoN, btrB, kanM2, kanJ, kanK

Pathway name: kanamycin biosynthesis

Identifier: PWY-7000
Pathway class: Antibiotic Biosynthesis
Sub-pathways: paromamine biosynthesis I
Expected taxonomic range: Actinobacteria
